APIP: pathway-derived functional interactions
Reactome functional interaction network. Organism: Homo sapiens.

APIP inhibits (-) [inhibition, same complex, shared input] APAF1, CASP9, CYCS.
APIP is functionally linked, without direction, to [same reaction] AVEN, CARD8.